Oxidoreductases; Acting on the CH-CH group of donors; With NAD(+) or NADP(+) as acceptor
Rhea reaction RHEA:87135

Enzyme classification: EC 1.3.1.130, Oxidoreductases; Acting on the CH-CH group of donors; With NAD(+) or NADP(+) as acceptor
Equation: dihydrosinapate + NAD(+) = (E)-sinapate + NADH + H(+)
Left side:
- dihydrosinapate: CHEBI:747476; formula C11H13O5, charge -1
- NAD(+) [NAD(1−)]: CHEBI:57540; formula C21H26N7O14P2, charge -1; SMILES NC(=O)c1ccc[n+]([C@@H]2O[C@H](COP(=O)([O-])OP(=O)([O-])OC[C@H]3O[C@@H](n4cnc5c(N)ncnc54)[C@H](O)[C@@H]3O)[C@@H](O)[C@H]2O)c1
Right side:
- (E)-sinapate [trans-sinapate]: CHEBI:30023; formula C11H11O5, charge -1; SMILES COc1cc(/C=C/C(=O)[O-])cc(OC)c1O
- NADH [NADH(2−)]: CHEBI:57945; formula C21H27N7O14P2, charge -2; SMILES NC(=O)C1=CN([C@@H]2O[C@H](COP(=O)([O-])OP(=O)([O-])OC[C@H]3O[C@@H](n4cnc5c(N)ncnc54)[C@H](O)[C@@H]3O)[C@@H](O)[C@H]2O)C=CC1
- H(+) [hydron]: CHEBI:15378; formula H, charge 1; SMILES [H+]
Status: approved, chemically balanced.
Cross-references: MetaCyc RXN-25611

Literature: PMID:29776925
